Increase, Oxidative Stress leads to Increased, secretion of local growth factors
Key event relationship 3262, AOP-Wiki
Upstream event: Increase, Oxidative Stress
Downstream event: Increased, secretion of local growth factors

Part of:
- Chronic cytotoxicity of the serous membrane leading to pleural/peritoneal mesotheliomas in the rat. (AOP 171)